Alternative pathway fluid-phase C3 convertase complex C3(H2O)Bb
Organism: Homo sapiens
Complex Portal accession: CPX-5381
Assembly: Heterotrimer

A serine-type endopeptidase complex of the alternative pathway of complement activation of the innate immune system. Cleaves Complement C3 precurser (P01024) into anaphylatoxin C3A (P01024-PRO_0000005910) and nascent convertase core-component C3b (CPX-973). Restricted to the fluid-phase. C3(H2O)Bb convertase is very unstable and readily inactivated by Factor H (P08603) thus regulating the amount of spontaneously available C3 convertase initiating the alternative pathway. Lack of protection, due to familial mutations in the complement genes or the presence of autoantibodies against regulators has been linked to atypical hemolytic uremic syndrome (aHUS) and C3 glomerulopathies (C3G) in kidneys and age-related macular degeneration (AMD) in eyes. Conditions of chronic and acute inflammations, as in rheumatoid arthritis, strokes, and heart attacks, become aggravated by complement activation against the disturbed tissue.

Properties: The alternative pathway is continuously activated at a low level. C3 precursor is first processed by the removal of 4 Arg residues and spontaneous hydrolysis due to the breakdown of the internal thioester bond forms C3(H2O) (disulfide bonded P01024-PRO_0000005909 & P01024-PRO_0000005908). C3(H2O) subsequently binds factor B that is cleaved by Factor D (P00746) into 2 fragments: CFBa and CFBb. CFBb, a serine protease, then combines with complement factor C3(H2O) or C3b to generate the C3 or C5 convertases. Proteolytic cleavage of C3 to C3b is accompanied by large conformational changes that result in the exposure of cryptic binding sites required for convertase assembly and regulation. This includes a significant movement of the thioester-bond-containing domain through which C3b attaches to target surfaces.

Gene Ontology: serine-type endopeptidase activity (GO:0004252); extracellular space (GO:0005615); positive regulation of opsonization (GO:1903028); complement activation (GO:0006956); positive regulation of immune response (GO:0050778)

Components:
CFB processed chain (Complement factor B, UniProt P00751-PRO_0000027547), 1 copy
C3 processed chain (Complement C3, UniProt P01024-PRO_0000005908), 1 copy
C3 processed chain (Complement C3, UniProt P01024-PRO_0000005909), 1 copy

Disease: Complement component 3 (C3) deficiency [MONDO:0013417]: a rare, autosomal recessive defect of the complement classical pathway. Patients develop recurrent, severe, pyogenic infections because of ineffective opsonization of pathogens. Some patients may also develop autoimmune disorders, such as arthralgia and vasculitic rashes, lupus-like syndrome and membranoproliferative glomerulonephritis.; Atypical hemolytic-uremic syndrome with C3 anomaly [MONDO:0016244 & MONDO:0013043]: an autosomal dominant, atypical form of hemolytic-uremic syndrome (aHUS, a thrombotic microangiopathy) characterized by mechanical hemolytic anemia, thrombocytopenia, and renal dysfunction.; Age-related macular degeneration [EFO:0001365]: age-related macular degeneration usually in older adults which results in a loss of vision in the center of the visual field (the macula lutea) because of damage to the retina. Manifests as ophthalmoscopically visible yellowish accumulations of protein and lipid that lie beneath the retinal pigment epithelium and within an elastin-containing structure known as Bruch membrane. Occurs in dry and wet forms. Most common cause of irreversible vision loss in the developed world.
EC: 3.4.21.47
Reactome: R-HSA-182451
Evidence: biological system reconstruction evidence based on inference from background scientific knowledge used in manual assertion (ECO:0005547)
References: PMID 27782331, PMID 27031863, PMID 26489954